Organism: Homo sapiens
Source: HPMR, functional category of intercellular communication
Parent category: receptor

Members (11):
IFNAR1, IFNAR2, IFNGR1, IFNGR2, IFNLR1, IL10RA, IL10RB, IL20RA, IL20RB, IL22RA1, IL22RA2

Category: cytokine type 2